Ortholog: KH domain-containing, RNA-binding, signal transduction-associated protein 1
KEGG ortholog K13198
Symbol: KHDRBS1

## Functional classification
* KEGG Orthology (KO) > Brite Hierarchies > Protein families: genetic information processing > Spliceosome
* Spliceosome > Other splicing related proteins > Spliceosome associated proteins (SAPs) > RNA binding proteins (RBPs)

## Genes in model organisms
* Homo sapiens (human): KHDRBS1
* Mus musculus (house mouse): Khdrbs1
* Rattus norvegicus (rat): Khdrbs1
* Danio rerio (zebrafish): khdrbs1a, khdrbs1b

## References
* Fusaki N et al. Interaction between Sam68 and Src family tyrosine kinases, Fyn and Lck, in T cell receptor signaling. J Biol Chem 272:6214-9 (1997) PMID:9045636
* Hong W et al. Physical and functional interaction between the transcriptional cofactor CBP and the KH domain protein Sam68. Mol Cancer Res 1:48-55 (2002)
